bisphenol A
Chironomus riparius, Comparative Toxicogenomics Database, MeSH C006780

Bisphenol A results in increased expression of mRNA:
- ECR (PMID 18313723)
- EIP93F (PMID 32889307)
- ERR (PMID 20304459)
- HSP27 (PMID 24297481)
- RPS3 (PMID 22609975)

Bisphenol A results in decreased expression of mRNA:
- DECAY, JHAMT (PMID 32889307)
- CAT (PMID 32861021)

Bisphenol A results in increased activity of protein:
- CAT (PMID 17055578)

Interactions in context:
- [bisphenol A co-treated with octocrylene] results in increased expression of ABCB6 mRNA (PMID 32889307)
- [bisphenol A co-treated with padimate-O co-treated with octocrylene] results in increased expression of ABCB6 mRNA (PMID 32889307)
- [padimate-O co-treated with bisphenol A] results in increased expression of ABCB6 mRNA (PMID 32889307)
- [bisphenol A co-treated with octocrylene] results in increased expression of ATM mRNA (PMID 32889307)
- [bisphenol A co-treated with octocrylene] results in increased expression of CYP12A2 mRNA (PMID 32889307)
- [bisphenol A co-treated with padimate-O co-treated with octocrylene] results in increased expression of CYP12A2 mRNA (PMID 32889307)
- [padimate-O co-treated with bisphenol A] results in increased expression of CYP12A2 mRNA (PMID 32889307)
- [bisphenol A co-treated with padimate-O co-treated with octocrylene] results in decreased expression of CYP18A1 mRNA (PMID 32889307)
- [padimate-O co-treated with bisphenol A] results in decreased expression of CYP18A1 mRNA (PMID 32889307)
- [bisphenol A co-treated with octocrylene] results in decreased expression of CYP9F2 mRNA (PMID 32889307)
- [padimate-O co-treated with bisphenol A] results in decreased expression of CYP9F2 mRNA (PMID 32889307)
- [bisphenol A co-treated with octocrylene] results in decreased expression of DEF mRNA (PMID 32889307)
- [padimate-O co-treated with bisphenol A] results in decreased expression of DEF mRNA (PMID 32889307)
- [bisphenol A co-treated with padimate-O co-treated with octocrylene] results in increased expression of DIS mRNA (PMID 32889307)
- [padimate-O co-treated with bisphenol A] results in increased expression of DIS mRNA (PMID 32889307)
- [bisphenol A co-treated with octocrylene] results in increased expression of DRONC mRNA (PMID 32889307)
- [bisphenol A co-treated with padimate-O co-treated with octocrylene] results in increased expression of DRONC mRNA (PMID 32889307)
- [padimate-O co-treated with bisphenol A] results in increased expression of DRONC mRNA (PMID 32889307)
- [bisphenol A co-treated with octocrylene] results in increased expression of ECR mRNA (PMID 32889307)
- [bisphenol A co-treated with padimate-O co-treated with octocrylene] results in increased expression of ECR mRNA (PMID 32889307)
- [padimate-O co-treated with bisphenol A] results in increased expression of ECR mRNA (PMID 32889307)
- [bisphenol A co-treated with octocrylene] results in increased expression of EIP93F mRNA (PMID 32889307)
- [padimate-O co-treated with bisphenol A] results in increased expression of GP93 mRNA (PMID 32889307)
- [bisphenol A co-treated with octocrylene] results in increased expression of GSTE1 mRNA (PMID 32889307)
- [bisphenol A co-treated with padimate-O co-treated with octocrylene] results in increased expression of GSTE1 mRNA (PMID 32889307)
- [padimate-O co-treated with bisphenol A] results in increased expression of GSTE1 mRNA (PMID 32889307)
- [bisphenol A co-treated with padimate-O co-treated with octocrylene] results in increased expression of GSTT1 mRNA (PMID 32889307)
- [padimate-O co-treated with bisphenol A] results in increased expression of GSTT1 mRNA (PMID 32889307)
- [bisphenol A co-treated with octocrylene] results in increased expression of HSP10 mRNA (PMID 32889307)
- [bisphenol A co-treated with padimate-O co-treated with octocrylene] results in increased expression of HSP10 mRNA (PMID 32889307)
- [bisphenol A co-treated with octocrylene] results in decreased expression of HSP17 mRNA (PMID 32889307)
- [bisphenol A co-treated with padimate-O co-treated with octocrylene] results in decreased expression of HSP17 mRNA (PMID 32889307)
- [bisphenol A co-treated with octocrylene] results in increased expression of HSP22 mRNA (PMID 32889307)
- [bisphenol A co-treated with padimate-O co-treated with octocrylene] results in increased expression of HSP22 mRNA (PMID 32889307)
- [bisphenol A co-treated with padimate-O co-treated with octocrylene] results in increased expression of HSP27 mRNA (PMID 32889307)
- [padimate-O co-treated with bisphenol A] results in increased expression of HSP27 mRNA (PMID 32889307)
- [bisphenol A co-treated with octocrylene] affects the expression of HSP70 mRNA (PMID 32889307)
- [bisphenol A co-treated with padimate-O co-treated with octocrylene] affects the expression of HSP70 mRNA (PMID 32889307)
- [padimate-O co-treated with bisphenol A] affects the expression of HSP70 mRNA (PMID 32889307)
- [bisphenol A co-treated with octocrylene] results in decreased expression of INR mRNA (PMID 32889307)
- [bisphenol A co-treated with octocrylene] affects the expression of JHAMT mRNA (PMID 32889307)
- [bisphenol A co-treated with padimate-O co-treated with octocrylene] affects the expression of JHAMT mRNA (PMID 32889307)
- [padimate-O co-treated with bisphenol A] affects the expression of JHAMT mRNA (PMID 32889307)
- [bisphenol A co-treated with octocrylene] results in decreased expression of KR-H1 mRNA (PMID 32889307)
- [bisphenol A co-treated with padimate-O co-treated with octocrylene] results in decreased expression of KR-H1 mRNA (PMID 32889307)
- [padimate-O co-treated with bisphenol A] results in decreased expression of KR-H1 mRNA (PMID 32889307)
- [bisphenol A co-treated with padimate-O co-treated with octocrylene] results in decreased expression of MET mRNA (PMID 32889307)
- [padimate-O co-treated with bisphenol A] results in decreased expression of MET mRNA (PMID 32889307)
- [bisphenol A co-treated with padimate-O co-treated with octocrylene] results in increased expression of NLK mRNA (PMID 32889307)
- [bisphenol A co-treated with padimate-O co-treated with octocrylene] results in increased expression of XRCC1 mRNA (PMID 32889307)
